Category: Fetal tissues
Organism: Homo sapiens
Source: UniProt tissue, tissue

Members (53):
- ADAM2, ADAMTS14, AKT3, ARHGEF5, ATN1, ATP2A3, ATP8A1, CARMIL3, CEP41, CHST10, COMMD5, CREB3L2, CREBZF, DCLK1, DNMT1, DNMT3A, ELF1, ESCO2, GATM, GMEB2, GNG2, GTF2IRD1, HCFC1, HIF3A, LRAT, LUC7L3, MPZL2, NAE1, OGFR, PLAG1, PMPCA, PTK6, QSOX2, RAMP2, RAMP3, RIMS2, RNF8, SDAD1, SMAD5-AS1, SPRY3, SSX2IP, TLE5, TNFSF14, TRIM36, TTC28, TXN2, WFIKKN2, WNK3, YES1, ZC4H2
- ZNF224, ZNF479, ZNF592